Organism: Pseudomonas aeruginosa PAO1
Source: PAMDB

Metabolites:
Water

Pathway: Carbazole degradation (pae00629)